Organism: Mus musculus

Receptors in cell-cell communication lists:
1. Grin1 (Glutamate receptor ionotropic, NMDA 1): listed by MEBOCOST; metabolite receptor
2. Grin2a (Glutamate receptor ionotropic, NMDA 2A): listed by MEBOCOST; metabolite receptor
3. Grin2b (Glutamate receptor ionotropic, NMDA 2B): listed by MEBOCOST; metabolite receptor
4. Grin2c (Glutamate receptor ionotropic, NMDA 2C): listed by MEBOCOST; metabolite receptor
5. Grin2d (Glutamate receptor ionotropic, NMDA 2D): listed by MEBOCOST; metabolite receptor
6. Slc1a2 (Excitatory amino acid transporter 2): listed by MEBOCOST; metabolite transporter; PMID 31269432

Ligand: L-Aspartic acid